Signaling networks upregulated in migrating neuroblasts
Major Signaling Pathways in Migrating Neuroblasts. Konstantin Khodosevich, et al. Front Mol Neurosci. 2009;2:7. PMC2724029, F4

Signaling networks upregulated in migrating neuroblasts. (A) Calmodulin-signaling network. (B) Akt1-DNA transcription network. Networks were identified by Ingenuity Pathway Analysis and subsequently modified using Bibliosphere, PathwayArchitect, GO and pathway databases. The intensity of the red color indicates the extent of gene upregulation. Connecting lines with arrowheads indicate activation of proteins, without arrowheads protein–protein interaction. Continuous and dashed lines are direct and indirect activation/interaction, respectively. Node description is indicated in the right upper corner.

Candidate Homo sapiens genes, from OCR of the figure and alias matching: KCNMB4, WASF1, RAPGEF3, VCAN, CRIPT, HERC1
